Toxaphene
Rattus norvegicus, Comparative Toxicogenomics Database, MeSH D014112

Toxaphene results in decreased expression of mRNA:
- Arl4a, Aurkb, Cab39l, Cdca8, Cfd, Dusp1, Glis2, H2ax, Kbtbd2, Kctd9, Kif22, Nnmt, Pygb, Rab34, Sema3c, Slmap, Trim29, Tubb6, Wsb1, Zfp36 (PMID 23153324)

Toxaphene results in increased expression of mRNA:
- Agpat3, Col3a1, Lin7c, Lrig3, Sesn3, Slc10a7, Tbc1d13, Tmem63a, Ube4b, Zfyve1, Zfyve26 (PMID 23153324)
- Pgr (PMID 10774817)
- Prl (PMID 12804517)

Toxaphene results in increased expression of protein:
- Ldha, Ldhb, Ldhc (PMID 1269500)
- Tshb (PMID 8933632)

Toxaphene results in increased activity of protein:
- Esr1, Esr2 (PMID 9860891)

Toxaphene results in decreased expression of protein:
- Ldhd (PMID 1269500)
